Regulon: McbR regulon
Species: Corynebacterium efficiens YS-314
Database: RegPrecise 3
Biological process: Methionine biosynthesis
Effector: S-adenosylmethionine; S-adenosylhomocysteine
Regulator family: TetR
Regulator locus tag: CE2788
Regulog: McbR - Corynebacteriaceae
Regulator type: Transcription factor
Regulation mode: repressor
Size: 34 genes in 16 operons
Method: comparative genomics reconstruction; positions are relative to the first gene's start codon

Regulated operons:
- metE. Site: CAGACCATGCTGTCTG at -290 (score 4.3). Genes: metE (CE1209): 5-methyltetrahydropteroyltriglutamate-homocysteine methyltransferase (EC 2.1.1.14).
- metH. Site: CGTACTAAGCTGTCTA at -20 (score 4.2). Genes: metH (CE1637): 5-methyltetrahydrofolate-homocysteine methyltransferase (EC 2.1.1.13).
- metY-metX. Sites: CGAACCGCTCGGTCTA at -139 (score 4.6); TAGACCGAGCGGTTCA at -117 (score 4.9). Genes: metY (CE0679): O-acetylhomoserine sulfhydrylase (EC 2.5.1.49) / O-succinylhomoserine sulfhydrylase (EC 2.5.1.48); metX (CE0678): Homoserine O-acetyltransferase (EC 2.3.1.31).
- cg2679. Sites: TAGACTGATCGGTACT at -75 (score 4.1); TAGACCAATCTGTCTA at -52 (score 5.3). Genes: cg2679 (CE2335): Conserved hypothetical protein.
- CE2728. Site: TAGACCTCTCTGTCTA at -99 (score 4.9). Genes: CE2728: Predicted permease protein.
- cg2678-cg2677-cg2676-cg2675-cg2674. Sites: TAGACAGATTGGTCTA at -71 (score 5.5); AGTACCGATCAGTCTA at -48 (score 4.2). Genes: cg2678 (CE2334): Predicted ABC transporter, substrate-binding protein; cg2677 (CE2333): Predicted ABC transporter, permease protein 1; cg2676 (CE2332): Predicted ABC transporter, permease protein 2; cg2675 (CE2331): Predicted ABC transporter, ATP-binding protein; cg2674 (CE2330): Conserved hypothetical protein.
- cysI-cysX-cysH-cysD-cysN-cysY-cysZ. Sites: CCGACCACTCTGTCTA at -281 (score 4.4); TAGACCGCTTGGTCTG at -247 (score 5.1); TAGACCGTCCAGTCTA at -163 (score 4.4); TAGACAGATCGGTACG at -46 (score 4.6). Genes: cysI (CE2644): Ferredoxin--sulfite reductase, actinobacterial type (EC 1.8.7.1); cysX (CE2643): Ferredoxin-like protein involved in electron transfer; cysH (CE2642): Adenylyl-sulfate reductase [thioredoxin] (EC 1.8.4.10); cysD (CE2641): Sulfate adenylyltransferase subunit 2 (EC 2.7.7.4); cysN (CE2640): Sulfate adenylyltransferase subunit 1 (EC 2.7.7.4); cysY (CE2639): Sirohydrochlorin cobaltochelatase (EC 4.99.1.3); cysZ (CE2638): Sulfate transporter, CysZ-type.
- metK-priA. Site: TAGACAGCTTGGTCTA at -73 (score 5.5). Genes: metK (CE1723): S-adenosylmethionine synthetase (EC 2.5.1.6); priA (CE1722): Helicase PriA essential for oriC/DnaA-independent DNA replication.
- cysJ. Sites: TAGACTGGACGGTCTA at -212 (score 4.7); CAGACCAAGCGGTCTA at -128 (score 5); TAGACAGAGTGGTCGG at -94 (score 4.4). Genes: cysJ (CE2645): Ferredoxin--NADP reductase (EC 1.18.1.2).
- mcbR. Site: CGAACCGGTTTGTCTA at -154 (score 4.1). Genes: mcbR (CE2788): Methionine biosynthesis transcriptional regulator McbR, TetR family.
- metQ-metN-metI. Site: TAGACCGAGCTGTACA at -94 (score 4.7). Genes: metQ (CE0631): Methionine ABC transporter substrate-binding protein; metN (CE0630): Methionine ABC transporter ATP-binding protein; metI (CE0629): Methionine ABC transporter permease protein.
- hom-thrB. Site: TGAACAGCTTGGTCTA at -110 (score 4.9). Genes: hom (CE1289): Homoserine dehydrogenase (EC 1.1.1.3); thrB (CE1290): Homoserine kinase (EC 2.7.1.39).
- metB. Site: TGGACAGCTTGGTCTA at 1 (score 5.3). Genes: metB (CE2343): Cystathionine gamma-synthase (EC 2.5.1.48).
- cysK-cysE. Site: TAGACCGATCCGTCTG at -148 (score 4.7). Genes: cysK (CE2446): Cysteine synthase (EC 2.5.1.47); cysE (CE2447): Serine acetyltransferase (EC 2.3.1.30).
- cg3132. Site: TAGACAATTCTGTCTG at -157 (score 4.8). Genes: cg3132 (CE2654): Conserved hypothetical protein.
- fixB-fixA-iscS. Site: TAGACTGTTCTGTCTA at -119 (score 5). Genes: fixB (CE1328): Electron transfer flavoprotein, beta subunit; fixA (CE1329): Electron transfer flavoprotein, alpha subunit; iscS (CE1330): Cysteine desulfurase (EC 2.8.1.7).
